Inner membrane transport protein YdhC (ydhC, b1660, UniProt P37597)

Organism: Escherichia coli K-12 MG1655
General function: transmembrane transport

Gene Ontology:
Function: integral component of membrane; plasma membrane; transmembrane transport; transporter activity